# Sedanonic acid lactone
KEGG compound C17875

## Properties
Formula: C12H16O2
Exact mass: 192.1150
Mol weight: 192.25

## Cross-references
PubChem: 163311876
